One subsystem of Irani2015 - Genome-scale metabolic model of P.pastoris N-glycosylation (BioModels BIOMD0000001096), a genome-scale metabolic model of Komagataella pastoris: 71 reactions and 84 genes.

1. GTP:RNA guanylyltransferase (DNA-directed);
   Diphosphate_H4O7P2 + RNA_C10H18O13P2R2(C5H8O6PR)n => ATP_C10H16N5O13P3  (mitochondrion)
   Genes: (PAS_chr1-4_0022) or (PAS_chr1-4_0359) or (PAS_chr2-2_0309) or (PAS_chr2-2_0104) or (PAS_chr3_0157) or (PAS_chr3_0244) or (PAS_chr3_0707) or (PAS_chr4_0344) or (PAS_chr4_0906)

2. ATP:AMP phosphotransferase
   ATP_C10H16N5O13P3 + AMP_C10H14N5O7P <=> 2 ADP_C10H15N5O10P2  (mitochondrion)
   Genes: PAS_chr2-1_0111

3. GTP:RNA guanylyltransferase (DNA-directed);
   Diphosphate_H4O7P2 + RNA_C10H18O13P2R2(C5H8O6PR)n => GTP_C10H16N5O14P3  (mitochondrion)
   Genes: (PAS_chr1-4_0022) or (PAS_chr1-4_0359) or (PAS_chr2-2_0309) or (PAS_chr2-2_0104) or (PAS_chr3_0157) or (PAS_chr3_0244) or (PAS_chr3_0707) or (PAS_chr4_0344) or (PAS_chr4_0906)

4. Deoxyadenosine 5'-triphosphate:DNA deoxynucleotidyltransferase
   Diphosphate_H4O7P2 + DNA_C10H17O8PR2(C5H8O5PR)n => dATP_C10H16N5O12P3  (mitochondrion)

5. Deoxyguanosine 5'-triphosphate:DNA deoxynucleotidyltransferase
   Diphosphate_H4O7P2 + DNA_C10H17O8PR2(C5H8O5PR)n => dGTP_C10H16N5O13P3  (mitochondrion)

6. GTP phosphohydrolase
   H2O_H2O + GTP_C10H16N5O14P3 => Orthophosphate_H3O4P + GDP_C10H15N5O11P2  (vacuole)
   Genes: (PAS_chr1-4_0644) or (PAS_chr4_0219)

7. 1-(5-Phospho-D-ribosyl)-5-amino-4-imidazolecarboxylate carboxy-lyase
   1-(5-Phospho-D-ribosyl)-5-amino-4-imidazolecarboxylate_C9H14N3O9P <=> CO2_CO2 + Aminoimidazole ribotide_C8H14N3O7P  (cytosol)
   Genes: PAS_chr3_0085

8. (S)-ureidoglycolate amidohydrolase (decarboxylating)
   H2O_H2O + (-)-Ureidoglycolate_C3H6N2O4 <=> Glyoxylate_C2H2O3 + CO2_CO2 + 2 NH3_H3N  (cytosol)
   Genes: PAS_chr2-1_0292

9. Spontaneous
   H+_H + 5-Hydroxy-2-oxo-4-ureido-2,5-dihydro-1H-imidazole-5-carboxylate_C5H6N4O5 <=> CO2_CO2 + (R)(-)-Allantoin_C4H6N4O3  (cytosol)

10. S)(+)-Allantoin racemase
   (S)(+)-Allantoin_C4H6N4O3 <=> (R)(-)-Allantoin_C4H6N4O3  (cytosol)

11. IMP:NAD+ oxidoreductase
   H2O_H2O + NAD+_C21H27N7O14P2 + IMP_C10H13N4O8P => NADH_C21H29N7O14P2 + H+_H + Xanthosine 5'-phosphate_C10H13N4O9P  (cytosol)

12. Xanthosine-5'-phosphate:L-glutamine amido-ligase (AMP-forming)
   ATP_C10H16N5O13P3 + H2O_H2O + L-Glutamine_C5H10N2O3 + Xanthosine 5'-phosphate_C10H13N4O9P => Diphosphate_H4O7P2 + AMP_C10H14N5O7P + L-Glutamate_C5H9NO4 + GMP_C10H14N5O8P  (cytosol)
   Genes: PAS_chr1-3_0191

13. AMP:diphosphate phospho-D-ribosyltransferase
   5-Phospho-alpha-D-ribose 1-diphosphate_C5H13O14P3 + Adenine_C5H5N5 <=> Diphosphate_H4O7P2 + AMP_C10H14N5O7P  (cytosol)
   Genes: PAS_chr3_1138

14. GMP:diphosphate 5-phospho-alpha-D-ribosyltransferase
   5-Phospho-alpha-D-ribose 1-diphosphate_C5H13O14P3 + Guanine_C5H5N5O <=> Diphosphate_H4O7P2 + GMP_C10H14N5O8P  (cytosol)
   Genes: PAS_chr3_1138

15. ATP:polynucleotide adenylyltransferase;
   Diphosphate_H4O7P2 + RNA_C10H18O13P2R2(C5H8O6PR)n => ATP_C10H16N5O13P3  (cytosol)
   Genes: (PAS_chr1-4_0359) or (PAS_chr2-1_0223) or (PAS_chr2-2_0434) or (PAS_chr2-2_0309) or (PAS_chr2-2_0104) or (PAS_chr3_0157) or (PAS_chr3_0244) or (PAS_chr3_0244) or (PAS_chr3_0707) or (PAS_chr4_0344) or (PAS_chr4_0906) or (PAS_chr3_0942 and PAS_chr1-1_0259 and PAS_chr3_0568 and PAS_chr3_0651 and PAS_chr3_0574 and PAS_chr2-2_0431 and PAS_chr2-2_0387 and PAS_chr2-1_0125 and PAS_chr2-1_0554 and PAS_chr4_0826 and PAS_chr1-4_0324 and PAS_chr4_0925 and PAS_chr4_0697 and PAS_chr4_0302 and PAS_chr4_0239 and PAS_chr1-4_0645 and PAS_chr4_0735)

16. ATP:adenosine 5'-phosphotransferase
   ATP_C10H16N5O13P3 + Adenosine_C10H13N5O4 <=> ADP_C10H15N5O10P2 + AMP_C10H14N5O7P  (cytosol)
   Genes: PAS_chr2-2_0162

17. 2'-Deoxyadenosine 5'-diphosphate:oxidized-thioredoxin
   ADP_C10H15N5O10P2 + Thioredoxin_C10H14N4O4S2R4 => H2O_H2O + dADP_C10H15N5O9P2 + Thioredoxin disulfide_C10H12N4O4S2R4  (cytosol)
   Genes: (PAS_chr2-1_0209) or (PAS_chr1-1_0282 and PAS_chr4_0197)

18. ATP:dAMP phosphotransferase
   ATP_C10H16N5O13P3 + dAMP_C10H14N5O6P <=> ADP_C10H15N5O10P2 + dADP_C10H15N5O9P2  (cytosol)
   Genes: PAS_chr3_0257

19. ATP:GDP phosphotransferase
   ATP_C10H16N5O13P3 + GDP_C10H15N5O11P2 <=> ADP_C10H15N5O10P2 + GTP_C10H16N5O14P3  (cytosol)
   Genes: (PAS_chr2-2_0059) or (PAS_chr2-1_0769)

20. ATP:dADP phosphotransferase
   ATP_C10H16N5O13P3 + dADP_C10H15N5O9P2 <=> ADP_C10H15N5O10P2 + dATP_C10H16N5O12P3  (cytosol)
   Genes: PAS_chr2-2_0059

21. ATP:dGDP phosphotransferase
   ATP_C10H16N5O13P3 + dGDP_C10H15N5O10P2 <=> ADP_C10H15N5O10P2 + dGTP_C10H16N5O13P3  (cytosol)
   Genes: (PAS_chr2-2_0059) or (PAS_chr2-1_0769)

22. ATP:GMP phosphotransferase
   ATP_C10H16N5O13P3 + GMP_C10H14N5O8P <=> ADP_C10H15N5O10P2 + GDP_C10H15N5O11P2  (cytosol)
   Genes: PAS_chr2-2_0219

23. ATP:dGMP phosphotransferase
   ATP_C10H16N5O13P3 + dGMP_C10H14N5O7P <=> ADP_C10H15N5O10P2 + dGDP_C10H15N5O10P2  (cytosol)
   Genes: PAS_chr2-2_0219

24. ADP:ATP adenylyltransferase
   ATP_C10H16N5O13P3 + ADP_C10H15N5O10P2 => Orthophosphate_H3O4P + P1,P4-Bis(5'-adenosyl) tetraphosphate_C20H28N10O19P4  (cytosol)
   Genes: PAS_chr1-1_0323

25. P1,P4-bis(5'-adenosyl)-tetraphosphate nucleotidebisphosphohydrolase
   H2O_H2O + P1,P4-Bis(5'-adenosyl) tetraphosphate_C20H28N10O19P4 => 2 ADP_C10H15N5O10P2  (cytosol)
   Genes: PAS_chr2-1_0146

26. 1-(5-Phosphoribosyl)-5-amino-4-carboxyimidazole:L-aspartate ligase
   ATP_C10H16N5O13P3 + L-Aspartate_C4H7NO4 + 1-(5-Phospho-D-ribosyl)-5-amino-4-imidazolecarboxylate_C9H14N3O9P <=> ADP_C10H15N5O10P2 + Orthophosphate_H3O4P + 1-(5'-Phosphoribosyl)-5-amino-4-(N-succinocarboxamide)-imidazole_C13H19N4O12P  (cytosol)
   Genes: PAS_chr1-4_0450

27. 1-(5'-Phosphoribosyl)-5-amino-4-(N-succinocarboxamide)-imidazole
   1-(5'-Phosphoribosyl)-5-amino-4-(N-succinocarboxamide)-imidazole_C13H19N4O12P <=> Fumarate_C4H4O4 + 1-(5'-Phosphoribosyl)-5-amino-4-imidazolecarboxamide_C9H15N4O8P  (cytosol)
   Genes: PAS_chr2-2_0329

28. N6-(1,2-dicarboxyethyl)AMP AMP-lyase (fumarate-forming)
   N6-(1,2-Dicarboxyethyl)-AMP_C14H18N5O11P <=> AMP_C10H14N5O7P + Fumarate_C4H4O4  (cytosol)
   Genes: PAS_chr2-2_0329

29. AMP aminohydrolase
   H2O_H2O + AMP_C10H14N5O7P => NH3_H3N + IMP_C10H13N4O8P  (cytosol)
   Genes: PAS_c121_0009

30. IMP 1,2-hydrolase (decyclizing)
   H2O_H2O + IMP_C10H13N4O8P <=> 1-(5'-Phosphoribosyl)-5-formamido-4-imidazolecarboxamide_C10H15N4O9P  (cytosol)
   Genes: PAS_chr2-1_0660

31. Inosine 5'-monophosphate phosphohydrolase
   H2O_H2O + IMP_C10H13N4O8P => Orthophosphate_H3O4P + Inosine_C10H12N4O5  (cytosol)

32. inosine:phosphate alpha-D-ribosyltransferase
   Orthophosphate_H3O4P + Inosine_C10H12N4O5 <=> alpha-D-Ribose 1-phosphate_C5H11O8P + Hypoxanthine_C5H4N4O  (cytosol)
   Genes: PAS_chr1-1_0132

33. Adenosine:phosphate alpha-D-ribosyltransferase
   Orthophosphate_H3O4P + Adenosine_C10H13N5O4 <=> alpha-D-Ribose 1-phosphate_C5H11O8P + Adenine_C5H5N5  (cytosol)
   Genes: PAS_chr1-1_0132

34. guanosine:orthophosphate ribosyltransferase
   Orthophosphate_H3O4P + Guanosine_C10H13N5O5 <=> alpha-D-Ribose 1-phosphate_C5H11O8P + Guanine_C5H5N5O  (cytosol)
   Genes: PAS_chr1-1_0132

35. Deoxyguanosine:orthophosphate ribosyltransferase
   Orthophosphate_H3O4P + Deoxyguanosine_C10H13N5O4 <=> Guanine_C5H5N5O + 2-Deoxy-D-ribose 1-phosphate_C5H11O7P  (cytosol)
   Genes: PAS_chr1-1_0132

36. Guanine aminohydrolase
   H2O_H2O + Guanine_C5H5N5O => NH3_H3N + Xanthine_C5H4N4O2  (cytosol)
   Genes: PAS_chr1-4_0524

37. xanthine:NAD+ oxidoreductase
   H2O_H2O + NAD+_C21H27N7O14P2 + Xanthine_C5H4N4O2 => NADH_C21H29N7O14P2 + H+_H + Urate_C5H4N4O3  (cytosol)
   Genes: PAS_chr2-2_0112

38. Urate:oxygen oxidoreductase
   H2O_H2O + Oxygen_O2 + Urate_C5H4N4O3 => H2O2_H2O2 + 5-Hydroxyisourate_C5H4N4O4  (cytosol)
   Genes: PAS_chr2-2_0279

39. 5-hydroxyisourate amidohydrolase
   H2O_H2O + 5-Hydroxyisourate_C5H4N4O4 => 5-Hydroxy-2-oxo-4-ureido-2,5-dihydro-1H-imidazole-5-carboxylate_C5H6N4O5  (cytosol)
   Genes: PAS_chr1-4_0329

40. Deoxyadenosine:orthophosphate ribosyltransferase
   Orthophosphate_H3O4P + Deoxyadenosine_C10H13N5O3 <=> Adenine_C5H5N5 + 2-Deoxy-D-ribose 1-phosphate_C5H11O7P  (cytosol)
   Genes: PAS_chr1-1_0132

41. Deoxyinosine:orthophosphate ribosyltransferase
   Orthophosphate_H3O4P + Deoxyinosine_C10H12N4O4 <=> Hypoxanthine_C5H4N4O + 2-Deoxy-D-ribose 1-phosphate_C5H11O7P  (cytosol)
   Genes: PAS_chr1-1_0132

42. hypoxanthine:NAD+ oxidoreductase
   H2O_H2O + NAD+_C21H27N7O14P2 + Hypoxanthine_C5H4N4O => NADH_C21H29N7O14P2 + H+_H + Xanthine_C5H4N4O2  (cytosol)
   Genes: PAS_chr2-2_0112

43. Hypoxanthine:oxygen oxidoreductase
   H2O_H2O + Oxygen_O2 + Hypoxanthine_C5H4N4O => H2O2_H2O2 + Xanthine_C5H4N4O2  (cytosol)
   Genes: PAS_chr2-2_0112

44. IMP:diphosphate phospho-D-ribosyltransferase
   5-Phospho-alpha-D-ribose 1-diphosphate_C5H13O14P3 + Hypoxanthine_C5H4N4O => Diphosphate_H4O7P2 + IMP_C10H13N4O8P  (cytosol)
   Genes: (PAS_chr2-1_0681) or (PAS_chr3_0887)

45. GTP:RNA guanylyltransferase (DNA-directed);
   Diphosphate_H4O7P2 + RNA_C10H18O13P2R2(C5H8O6PR)n => GTP_C10H16N5O14P3  (cytosol)
   Genes: (PAS_chr1-4_0359) or (PAS_chr2-1_0223) or (PAS_chr2-2_0309) or (PAS_chr3_0157) or (PAS_chr3_0707) or (PAS_chr4_0344) or (PAS_chr4_0906) or (PAS_chr3_0942 and PAS_chr1-1_0259 and PAS_chr3_0568 and PAS_chr3_0651 and PAS_chr3_0574 and PAS_chr2-2_0431 and PAS_chr2-2_0387 and PAS_chr2-1_0125 and PAS_chr2-1_0554 and PAS_chr4_0826 and PAS_chr1-4_0324 and PAS_chr4_0925 and PAS_chr4_0697 and PAS_chr4_0302 and PAS_chr4_0239 and PAS_chr1-4_0645 and PAS_chr4_0735)

46. GTP diphosphohydrolase (diphosphate-forming);
   H2O_H2O + GTP_C10H16N5O14P3 => Diphosphate_H4O7P2 + GMP_C10H14N5O8P  (cytosol)
   Genes: PAS_chr3_1255

47. Deoxyadenosine 5'-triphosphate:DNA deoxynucleotidyltransferase
   Diphosphate_H4O7P2 + DNA_C10H17O8PR2(C5H8O5PR)n => dATP_C10H16N5O12P3  (cytosol)
   Genes: (PAS_chr2-1_0395) or (PAS_chr2-1_0500) or (PAS_chr4_0323) or (PAS_chr3_0765 and PAS_chr3_0703 and PAS_chr2-1_0868 and PAS_chr2-1_0163 and PAS_chr2-1_0100 and PAS_chr2-1_0697 and PAS_chr2-2_0349 and PAS_chr1-4_0703 and PAS_chr4_0229 and PAS_chr1-3_0083)

48. Deoxyguanosine 5'-triphosphate:DNA deoxynucleotidyltransferase
   Diphosphate_H4O7P2 + DNA_C10H17O8PR2(C5H8O5PR)n => dGTP_C10H16N5O13P3  (cytosol)
   Genes: (PAS_chr2-1_0395) or (PAS_chr2-1_0500) or (PAS_chr4_0323) or (PAS_chr3_0765 and PAS_chr3_0703 and PAS_chr2-1_0868 and PAS_chr2-1_0163 and PAS_chr2-1_0100 and PAS_chr2-1_0697 and PAS_chr2-2_0349 and PAS_chr1-4_0703 and PAS_chr4_0229 and PAS_chr1-3_0083)

49. 2'-Deoxyguanosine 5'-triphosphate diphosphohydrolase
   H2O_H2O + dGTP_C10H16N5O13P3 => Diphosphate_H4O7P2 + dGMP_C10H14N5O7P  (cytosol)
   Genes: PAS_chr3_1255

50. ATP diphosphate-lyase (cyclizing; 3',5'-cyclic-AMP-forming)
   ATP_C10H16N5O13P3 <=> Diphosphate_H4O7P2 + 3',5'-Cyclic AMP_C10H12N5O6P  (cytosol)
   Genes: (PAS_chr1-4_0566) or (PAS_chr4_0356)

51. adenosine 3',5'-phosphate 5'-nucleotidohydrolase
   H2O_H2O + 3',5'-Cyclic AMP_C10H12N5O6P => AMP_C10H14N5O7P  (cytosol)
   Genes: (PAS_FragB_0008) or (PAS_chr1-4_0566)

52. 2'-Deoxyguanosine 5'-monophosphate phosphohydrolase
   H2O_H2O + dGMP_C10H14N5O7P <=> Orthophosphate_H3O4P + Deoxyguanosine_C10H13N5O4  (cytosol)

53. Guanosine 5'-monophosphate phosphohydrolase
   H2O_H2O + GMP_C10H14N5O8P => Orthophosphate_H3O4P + Guanosine_C10H13N5O5  (cytosol)

54. GTP phosphohydrolase
   H2O_H2O + GTP_C10H16N5O14P3 => Orthophosphate_H3O4P + GDP_C10H15N5O11P2  (cytosol)
   Genes: PAS_chr1-4_0015

55. 2'-Deoxyguanosine 5'-diphosphate:oxidized-thioredoxin
   GDP_C10H15N5O11P2 + Thioredoxin_C10H14N4O4S2R4 => H2O_H2O + Thioredoxin disulfide_C10H12N4O4S2R4 + dGDP_C10H15N5O10P2  (cytosol)
   Genes: (PAS_chr2-1_0209) or (PAS_chr1-1_0282 and PAS_chr4_0197)

56. 2'-Deoxyadenosine 5'-monophosphate phosphohydrolase
   H2O_H2O + dAMP_C10H14N5O6P => Orthophosphate_H3O4P + Deoxyadenosine_C10H13N5O3  (cytosol)

57. Deoxyadenosine aminohydrolase
   Deoxyadenosine_C10H13N5O3 => NH3_H3N + Deoxyinosine_C10H12N4O4  (cytosol)

58. Guanosine 3',5'-cyclic phosphate 5'-nucleotidohydrolase
   H2O_H2O + 3',5'-Cyclic GMP_C10H12N5O7P => GMP_C10H14N5O8P  (cytosol)

59. (S)(+)-Allantoin amidohydrolase
   H2O_H2O + (S)(+)-Allantoin_C4H6N4O3 <=> Allantoate_C4H8N4O4  (cytosol)
   Genes: PAS_chr1-3_0023

60. Allantoate amidinohydrolase
   H2O_H2O + Allantoate_C4H8N4O4 => Urea_CH4N2O + (-)-Ureidoglycolate_C3H6N2O4  (cytosol)
   Genes: PAS_chr2-1_0749

61. ADP-ribose ribophosphohydrolase
   H2O_H2O + ADP-ribose_C15H23N5O14P2 => AMP_C10H14N5O7P + D-Ribose 5-phosphate_C5H11O8P  (cytosol)
   Genes: PAS_chr2-1_0760

62. GDP phosphohydrolase
   H2O_H2O + GDP_C10H15N5O11P2 => Orthophosphate_H3O4P + GMP_C10H14N5O8P  (cytosol)
   Genes: (PAS_chr1-1_0063) or (PAS_chr2-2_0017)

63. 3'-phosphoadenylyl-sulfate sulfohydrolase;
   H2O_H2O + 3'-Phosphoadenylyl sulfate_C10H15N5O13P2S => Sulfate_H2O4S + Adenosine 3',5'-bisphosphate_C10H15N5O10P2  (cytosol)

64. 5'-Phosphoribosylformylglycinamide:L-glutamine amido-ligase
   ATP_C10H16N5O13P3 + H2O_H2O + L-Glutamine_C5H10N2O3 + 5'-Phosphoribosyl-N-formylglycinamide_C8H15N2O9P => ADP_C10H15N5O10P2 + Orthophosphate_H3O4P + L-Glutamate_C5H9NO4 + 2-(Formamido)-N1-(5'-phosphoribosyl)acetamidine_C8H16N3O8P  (cytosol)
   Genes: PAS_chr1-4_0551

65. 2-(Formamido)-N1-(5-phosphoribosyl)acetamidine cyclo-ligase
   ATP_C10H16N5O13P3 + 2-(Formamido)-N1-(5'-phosphoribosyl)acetamidine_C8H16N3O8P => ADP_C10H15N5O10P2 + Orthophosphate_H3O4P + Aminoimidazole ribotide_C8H14N3O7P  (cytosol)
   Genes: (PAS_chr2-1_0121) or (PAS_chr3_0770)

66. GTP diphosphate-lyase (cyclizing; 3',5'-cyclic-GMP-forming)
   GTP_C10H16N5O14P3 => Diphosphate_H4O7P2 + 3',5'-Cyclic GMP_C10H12N5O7P  (cytosol)
   Genes: PAS_chr4_0356

67. IMP:L-aspartate ligase (GDP-forming)
   L-Aspartate_C4H7NO4 + IMP_C10H13N4O8P + GTP_C10H16N5O14P3 => Orthophosphate_H3O4P + GDP_C10H15N5O11P2 + N6-(1,2-Dicarboxyethyl)-AMP_C14H18N5O11P  (cytosol)
   Genes: PAS_chr4_0613

68. 10-Formyltetrahydrofolate:5'-phosphoribosyl-5-amino-4-
   10-Formyltetrahydrofolate_C20H23N7O7 + 1-(5'-Phosphoribosyl)-5-amino-4-imidazolecarboxamide_C9H15N4O8P => Tetrahydrofolate_C19H23N7O6 + 1-(5'-Phosphoribosyl)-5-formamido-4-imidazolecarboxamide_C10H15N4O9P  (cytosol)
   Genes: PAS_chr2-1_0660

69. ATP:adenylylsulfate 3'-phosphotransferase
   ATP_C10H16N5O13P3 + Adenylyl sulfate_C10H14N5O10PS => ADP_C10H15N5O10P2 + 3'-Phosphoadenylyl sulfate_C10H15N5O13P2S  (cytosol)
   Genes: PAS_chr3_0667

70. 5-Phospho-D-ribosylamine:glycine ligase (ADP-forming)
   ATP_C10H16N5O13P3 + 5-Phosphoribosylamine_C5H12NO7P + Glycine_C2H5NO2 => ADP_C10H15N5O10P2 + Orthophosphate_H3O4P + 5'-Phosphoribosylglycinamide_C7H15N2O8P  (cytosol)

71. 10-Formyltetrahydrofolate:5'-phosphoribosylglycinamide
   10-Formyltetrahydrofolate_C20H23N7O7 + 5'-Phosphoribosylglycinamide_C7H15N2O8P => Tetrahydrofolate_C19H23N7O6 + 5'-Phosphoribosyl-N-formylglycinamide_C8H15N2O9P  (cytosol)

Subsystem: Purine metabolism